Pathway figure: Inflammation and EMT: an alliance towards organ fibrosis and cancer progression
Paper: Inflammation and EMT: an alliance towards organ fibrosis and cancer progression. Jose Miguel López-Novoa, et al. EMBO Mol Med. 2009 Sep;1(6-7):303-314. PMC3378143, F3
Text mining of the figure suggests these Mus musculus genes: mt-Co2, 107080640, Lox

Caption: In the fibrotic kidney or in the tumour inflammatory microenvironment TNF-α, Ang II, reactive oxygen species (ROS) and hypoxia converge in the induction of NF-κB, the main inflammatory response pathway. TGF-β is first secreted to control the inflammatory response (dotted red line) but in a chronic inflammatory environment it behaves as a fibrogenic agent and as an inducer of invasiveness. Indeed, the signals released in response to inflammation, oxidative stress ad hypoxia in the stromal or interstitial cells (TAMs, CAFs, leukocytes and myofibroblasts) induce the EMT process in renal and carcinoma cells. TGF-β, NF-κB and hypoxia play a crucial role in the activation of EMT inducers in renal or carcinoma cells. NF-κB and hypoxia also contribute to the EMT process increasing the stability of the inducers. CAFs, cancer associated fibroblasts; CNS2, component of the signalosome; HIF1-α, hypoxia factor 1α; LOX, lysyl-oxidase; TAMs, tumour-associated macrophages.
